(6E)-8-Oxolinalool (cpd21454) in ModelSEED biochemistry

formula C10H16O2, charge 0, mass 168.0; SMILES C=CC(C)(O)CC/C=C(\C)C=O; InChIKey HRVZNWRZLYDLBU-RMKNXTFCSA-N

Synonyms: (2E)-6-hydroxy-2,6-dimethylocta-2,7-dienal; (E)-8-oxolinalool; trans-8-Oxolinalool; trans-8-oxolinalool

KEGG C20221; MetaCyc CPD-14000; ChEBI 64259

Formed in:
- NADH + O2 + H+ + (E)-3,7-Dimethylocta-1,6-diene-3,8-diol => 2 H2O + NAD + (6E)-8-Oxolinalool (rxn16762, EC 1.14.13.-, 1.14.13.151)
- 2 NADH + 2 O2 + 2 H+ + Linalool => 3 H2O + 2 NAD + (6E)-8-Oxolinalool (rxn16763, EC 1.14.13.151)
- 2 NADH + 2 O2 + 2 H+ + (-)-Linalool => 3 H2O + 2 NAD + (6E)-8-Oxolinalool (rxn16764, EC 1.14.13.151)
- 2 NADH + 2 O2 + 2 H+ + (+)-Linalool => 3 H2O + 2 NAD + (6E)-8-Oxolinalool (rxn16765, EC 1.14.13.151)
- 2 NADH + 2 O2 + 2 H+ + Linalools => 3 H2O + 2 NAD + (6E)-8-Oxolinalool (rxn23279, EC 1.14.13.151)
- O2 + (E)-3,7-Dimethylocta-1,6-diene-3,8-diol + Reduced flavin <=> 2 H2O + H+ + Flavin + (6E)-8-Oxolinalool (rxn43213)
- 2 O2 + 2 Reduced flavin + Linalools <=> 3 H2O + 2 H+ + 2 Flavin + (6E)-8-Oxolinalool (rxn48106, EC 1.14.14.84)
- 2 O2 + Linalool + 2 reduced [NADPH--hemoprotein reductase] <=> 3 H2O + 2 H+ + (6E)-8-Oxolinalool + 2 oxidized [NADPH--hemoprotein reductase] (rxn50084)
- O2 + (E)-3,7-Dimethylocta-1,6-diene-3,8-diol + reduced [NADPH--hemoprotein reductase] <=> 2 H2O + H+ + (6E)-8-Oxolinalool + oxidized [NADPH--hemoprotein reductase] (rxn50085)